One lipid class (a kind of Monoalkylmonoacylglycero-3-phosphate), from SwissLipids.
SMILES: [O-]P([O-])(=O)OCC(CO[*])OC([*])=O

This is 1-O-alkyl-2-acyl-glycero-3-phosphate.